One subsystem of OptFlux repository model iFF708, a genome-scale metabolic model of an organism that the file does not name: 18 reactions.

1. Serine palmitoyltransferase 1
   L-serine + palmitoyl-CoA => CoA + 3-dehydrosphinganine + CO2  (cytosol)

2. 3-ketodihydrosphingosine reductase TSC10
   NADPH + 3-dehydrosphinganine => sphinganine + NADP(+)  (cytosol)

3. Sphingoid long chain base kinase 4
   ATP + sphinganine => ADP + sphinganine 1-phosphate  (cytosol)

4. Sphingosine-1-phosphate phosphatase 1
   sphinganine 1-phosphate => sphinganine + phosphate  (cytosol)

5. Sphingolipid C4-hydroxylase SUR2
   NADPH + sphinganine + oxygen => phytosphingosine + NADP(+)  (cytosol)

6. Sphingoid long chain base kinase 4
   phytosphingosine + ATP => phytosphingosine 1-phosphate + ADP  (cytosol)

7. Ceramide synthase
   C260-CoA + phytosphingosine => CoA + Ceramide-2  (cytosol)

8. Inositolphosphorylceramide-B C-26 hydroxylase
   NADPH + Ceramide-2 + oxygen => Ceramide-3 + NADP(+)  (cytosol)

9. Aureobasidin A resistance protein
   Ceramide-3 + 1-phosphatidyl-1D-myo-inositols => inositol-phosphoryl-ceramide  (cytosol)

10. Mannosyl phosphorylinositol ceramide synthase regulatory protein CSG2
   inositol-phosphoryl-ceramide + GDP-mannose => mannose-inositol-P-ceramide  (cytosol)

11. Inositolphosphotransferase 1
   1-phosphatidyl-1D-myo-inositols + mannose-inositol-P-ceramide => inositol-mannose-P-inositol-P-ceramide  (cytosol)

12. Mannosyl phosphorylinositol ceramide synthase SUR1
   inositol-phosphoryl-ceramide + GDP-mannose => mannose-inositol-P-ceramide  (cytosol)

13. Ceramide synthase
   phytosphingosine + C240-CoA => CoA + Ceramide-2  (cytosol)

14. Sphingoid long chain base kinase 5
   phytosphingosine + ATP => phytosphingosine 1-phosphate + ADP  (cytosol)

15. Sphingoid long chain base kinase 5
   ATP + sphinganine => ADP + sphinganine 1-phosphate  (cytosol)

16. Dihydrosphingosine 1-phosphate phosphatase
   sphinganine 1-phosphate => sphinganine + phosphate  (cytosol)

17. Sphingosine-1-phosphate lyase
   sphinganine 1-phosphate => ethanolamine phosphate + C16 aldehydes  (cytosol)

18. Serine palmitoyltransferase 2
   L-serine + palmitoyl-CoA => CoA + 3-dehydrosphinganine + CO2  (cytosol)

Subsystem: Sphingoglycolipid metabolism